Ortholog: CFA/I fimbrial subunit E
KEGG ortholog K22853
Symbol: cfaE

Modules:
ETEC pathogenicity signature, colonization factors (M00853)
